nymphayol
Rattus norvegicus, Comparative Toxicogenomics Database, MeSH C000594859

Nymphayol results in increased activity of protein:
- Gys2, Pygl (PMID 25499137)

Nymphayol results in increased secretion of protein:
- Ins1 (PMID 25499137)

Nymphayol results in increased phosphorylation of protein:
- Irs1 (PMID 25499137)

Nymphayol results in increased expression of protein:
- Slc2a1 (PMID 25499137)

Interactions in context:
- nymphayol inhibits the reaction [Ethanol results in decreased expression of BCL2 protein] (PMID 25289771)
- nymphayol inhibits the reaction [Ethanol results in increased activity of CASP3 protein] (PMID 25289771)
- nymphayol inhibits the reaction [Ethanol results in increased activity of CASP8 protein] (PMID 25289771)
- nymphayol inhibits the reaction [Ethanol results in increased activity of CASP9 protein] (PMID 25289771)
- nymphayol inhibits the reaction [Ethanol results in decreased activity of CAT protein] (PMID 25289771)
- nymphayol inhibits the reaction [Ethanol results in increased expression of EDN1 protein] (PMID 25289771)
- nymphayol inhibits the reaction [Ethanol results in increased expression of IFNG protein] (PMID 25289771)
- nymphayol inhibits the reaction [Ethanol results in decreased expression of IL10 protein] (PMID 25289771)
- nymphayol inhibits the reaction [Ethanol results in increased expression of IL1B protein] (PMID 25289771)
- nymphayol inhibits the reaction [Ethanol results in increased expression of IL6 protein] (PMID 25289771)
- nymphayol promotes the reaction [INS1 protein results in increased uptake of Glucose] (PMID 25499137)
- nymphayol inhibits the reaction [Ethanol results in increased expression of MPO protein] (PMID 25289771)
- nymphayol inhibits the reaction [Ethanol results in increased expression of TNF protein] (PMID 25289771)

Effects on cell and tissue processes:
- nymphayol inhibits the reaction [Ethanol results in increased lipid oxidation], in Stomach (PMID 25289771)
- nymphayol results in increased positive regulation of glucose import, in Muscle, Skeletal, Muscle Cells, Cell Line (PMID 25499137)
- nymphayol inhibits the reaction [Ethanol results in decreased positive regulation of glutathione peroxidase activity], in Stomach (PMID 25289771)
- nymphayol results in increased positive regulation of glycogen metabolic process, in Liver (PMID 25499137)
- nymphayol results in increased positive regulation of glycolytic process, in Liver (PMID 25499137)
- nymphayol results in increased positive regulation of insulin secretion involved in cellular response to glucose stimulus, in Insulin-Secreting Cells, Cell Line, Tumor (PMID 25499137)
- nymphayol inhibits the reaction [Ethanol results in decreased positive regulation of prostaglandin biosynthetic process], in Stomach (PMID 25289771)
- nymphayol inhibits the reaction [Ethanol results in decreased positive regulation of superoxide dismutase activity], in Stomach (PMID 25289771)
